TMA16: innate immunity interactions
Curated in InnateDB. Organism: Homo sapiens.

- IKBKG interacts with TMA16 (physical association). protein array, PMID 20098747